RGS18 (Homo sapiens): relations recorded in INOH
The pairs below are inferred automatically from reactions and complexes. Any citations are for those, not for the pair itself. Where INOH names a whole class, such as kinases, every member is listed, tested or not.

RGS18 is in a complex with GNAI1 [PMID 14762218]; GNAI2 [PMID 14762218]; GNAQ [PMID 14762218]; GNAS [PMID 14762218].